two-component sensor histidine protein kinase (PA0930); also called pirS

Organism: Pseudomonas aeruginosa PAO1
Location: Cytoplasmic Membrane
General function: phosphorelay signal transduction system, transport, signal transduction, phosphorylation
Specific function: signal transducer activity, transferase activity, transferring phosphorus-containing groups, phosphorelay sensor kinase activity

Gene Ontology
Component: membrane; integral component of membrane
Function: signal transducer activity; transferase activity, transferring phosphorus-containing groups; phosphorelay sensor kinase activity
Process: phosphorelay signal transduction system; transport; signal transduction; phosphorylation